Oxidative phosphorylation in Paracoccus versutus (Thiobacillus versutus)

Class: Energy metabolism

Member: Cytochrome c oxidase subunit 1, gene ctaD, UniProt Q00502, EC 7.1.1.9
  4 Fe(II)-[cytochrome c] + O2 + 8 H(+)(in) = 4 Fe(III)-[cytochrome c] + 2 H2O + 4 H(+)(out) [RHEA:11436]
  Cofactors: Cu(2+), heme
  Location: Cell inner membrane; Multi-pass membrane protein
  Function: Subunit I and II form the functional core of the enzyme complex. Electrons originating in cytochrome c are transferred via heme a and Cu(A) to the binuclear center formed by heme a3 and Cu(B). This cytochrome c oxidase shows proton pump activity across the membrane in addition to the electron transfer.
